Proposed model of IGFBP-3 modulation of growth factor receptor activation mediated by S1P
Potentiation of Growth Factor Signaling by Insulin-like Growth Factor-binding Protein-3 in Breast Epithelial Cells Requires Sphingosine Kinase Activity. Janet L. Martin, et al. J Biol Chem. 2009 Sep 18;284(38):25542-25552. PMC2757955, F10

Proposed model of IGFBP-3 modulation of growth factor receptor activation mediated by S1P. IGFBP-3 up-regulates SphK1, leading to increased S1P production. S1P binds and activates S1P1 and/or S1P3, resulting in transactivation EGFR, which in turn activates IGFR1. The process can be initiated by either endogenous or exogenous IGFBP-3. Experimental interventions (inhibitors or siRNAs) that support this proposed pathway are indicated.

Possible Homo sapiens genes, matched automatically to the figure's text: SKI, EGF, EGFR, IGFBP3, SPHK1
